Nitrogen
Rattus norvegicus, Comparative Toxicogenomics Database, MeSH D009584

Interactions in context:
- Nitrogen inhibits the reaction [myricetin results in decreased activity of TXNRD1 protein modified form] (PMID 16618767)
- Nitrogen inhibits the reaction [Quercetin results in decreased activity of TXNRD1 protein modified form] (PMID 16618767)

Effects on cell and tissue processes:
- [[Nitrogen co-treated with Deoxyglucose] results in increased response to ischemia] which results in increased positive regulation of cytolysis, in Myocardium, Fibroblasts (PMID 33127435)
- TGFB1 protein inhibits the reaction [[[Nitrogen co-treated with Deoxyglucose] results in increased response to ischemia] which results in increased positive regulation of cytolysis], in Myocardium, Fibroblasts (PMID 33127435)
- [Nitrogen co-treated with Deoxyglucose] results in increased response to ischemia, in Myocardium, Fibroblasts (PMID 33127435)
- [[Nitrogen co-treated with Deoxyglucose] results in increased response to ischemia] which results in decreased expression of ACTA2 protein, in Myocardium, Fibroblasts (PMID 33127435)
- [[Nitrogen co-treated with Deoxyglucose] results in increased response to ischemia] which results in increased expression of DDIT3 protein, in Myocardium, Fibroblasts (PMID 33127435)
- TGFB1 protein inhibits the reaction [[Nitrogen co-treated with Deoxyglucose] results in increased response to ischemia], in Myocardium, Fibroblasts (PMID 33127435)
- TGFB1 protein inhibits the reaction [[[Nitrogen co-treated with Deoxyglucose] results in increased response to ischemia] which results in increased expression of DDIT3 protein], in Myocardium, Fibroblasts (PMID 33127435)
